Organism: Yersinia pseudotuberculosis serotype O:3 (strain YPIII)

Sub-pathway: L-histidine from 5-phospho-alpha-D-ribose 1-diphosphate
Step 1 of 9: ATP phosphoribosyltransferase, gene hisG (YPK_2525), UniProt B1JPV9, EC 2.4.2.17
  1-(5-phospho-beta-D-ribosyl)-ATP + diphosphate = 5-phospho-alpha-D-ribose 1-diphosphate + ATP [RHEA:18473]
  Cofactors: Mg(2+)
  Regulation: Feedback inhibited by histidine.
  Location: Cytoplasm
  Function: Catalyzes the condensation of ATP and 5-phosphoribose 1-diphosphate to form N'-(5'-phosphoribosyl)-ATP (PR-ATP). Has a crucial role in the pathway because the rate of histidine biosynthesis seems to be controlled primarily by regulation of HisG enzymatic activity.
  Evidence for the pathway: by sequence model
Step 4 of 9: 1-(5-phosphoribosyl)-5-[(5-phosphoribosylamino)methylideneamino] imidazole-4-carboxamide isomerase, gene hisA (YPK_2530), UniProt B1JPW4, EC 5.3.1.16
  1-(5-phospho-beta-D-ribosyl)-5-[(5-phospho-beta-D-ribosylamino)methylideneamino]imidazole-4-carboxamide = 5-[(5-phospho-1-deoxy-D-ribulos-1-ylimino)methylamino]-1-(5-phospho-beta-D-ribosyl)imidazole-4-carboxamide [RHEA:15469]
  Location: Cytoplasm
  Evidence for the pathway: by sequence model
Step 5 of 9: Imidazole glycerol phosphate synthase subunit HisF, gene hisF (YPK_2531), UniProt B1JPW5, EC 4.3.2.10
  5-[(5-phospho-1-deoxy-D-ribulos-1-ylimino)methylamino]-1-(5-phospho-beta-D-ribosyl)imidazole-4-carboxamide + L-glutamine = D-erythro-1-(imidazol-4-yl)glycerol 3-phosphate + 5-amino-1-(5-phospho-beta-D-ribosyl)imidazole-4-carboxamide + L-glutamate + H(+) [RHEA:24793]
  Location: Cytoplasm
  Evidence for the pathway: by sequence model
Step 7 of 9: Histidinol-phosphate aminotransferase, gene hisC (YPK_2527), UniProt B1JPW1, EC 2.6.1.9
  L-histidinol phosphate + 2-oxoglutarate = 3-(imidazol-4-yl)-2-oxopropyl phosphate + L-glutamate [RHEA:23744]
  Cofactors: pyridoxal 5'-phosphate
  Evidence for the pathway: by sequence model

Pathway: L-histidine biosynthesis (amino-acid biosynthesis) in Yersinia pseudotuberculosis serotype O:3 (strain YPIII).
